A KEGG ortholog group

Functional classification:
* KEGG Orthology (KO) > Brite Hierarchies > Protein families: signaling and cellular processes > GTP-binding proteins
* GTP-binding proteins > Small (monomeric) G-proteins > Ras Family > Rad/Gem/Kir [OT]

Name of this ortholog: Ras-related associated with diabetes
KEGG ortholog K07845
Symbol: RRAD, RAD1

Genes in model organisms:
* Homo sapiens (human): RRAD
* Mus musculus (house mouse): Rrad
* Rattus norvegicus (rat): Rrad
* Danio rerio (zebrafish): rrad

References:
* Reynet C and Kahn CR. Rad: a member of the Ras family overexpressed in muscle of type II diabetic humans. Science 262:1441-4 (1993) PMID:8248782
